Pathway figure: Dopamine D2-Receptor Antagonists Down-Regulate CYP1A1/2 and CYP1B1 in the Rat Liver
Paper: Dopamine D2-Receptor Antagonists Down-Regulate CYP1A1/2 and CYP1B1 in the Rat Liver. P. Harkitis, et al. PLoS One. 2015;10(10):e0128708. PMC4605514, F7

Caption: Dopamine stimulates D2-ARs on pancreatic β-cells and restricts the release of insulin in response to increased plasma glucose levels []. In contrast, blockade of D2-dopaminergic receptors by sulpiride, increases insulin release [], which in turn, stimulates insulin receptors (IR) in hepatocyte plasma membranes, an effect resulting in the phosphorylation of the Insulin Receptor Substrate (IRS) at different docking sites, where the phosphatidylinositol 3-kinase (PI3K) binds. Activated PI3K converts phosphatidylinositol biphosphate to phosphatidylinositol triphosphate, which subsequently activates protein kinase B (AKT). Upon activation AKT phosphorylates the transcription factor forkhead box O1 (FOXO1), which then translocates into the cytoplasm thus terminating CYP1A1, CYP1A2 and CYP1B1 gene transcription [,].
